Organism: Methylocella silvestris (strain DSM 15510 / CIP 108128 / LMG 27833 / NCIMB 13906 / BL2)

Member: Cobyric acid synthase, gene cobQ (Msil_3272), UniProt B8EQG6
  Function: Catalyzes amidations at positions B, D, E, and G on adenosylcobyrinic A,C-diamide. NH(2) groups are provided by glutamine, and one molecule of ATP is hydrogenolyzed for each amidation.
  Evidence for the pathway: by sequence model

Pathway: adenosylcobalamin biosynthesis (cofactor biosynthesis) in Methylocella silvestris (strain DSM 15510 / CIP 108128 / LMG 27833 / NCIMB 13906 / BL2).
